Organism: Mus musculus
Source: TRRUST v2
Content: regulatory links found by sentence-based text mining and checked by hand

Activated targets (2):
- Ccnd2 (cyclin D2): PMID 9339900
- Dspp (dentin sialophosphoprotein): PMID 20843790

Targets, direction not stated (2):
- H2-Ab1 (histocompatibility 2, class II antigen A, beta 1): PMID 7592651
- Srebf1 (sterol regulatory element binding transcription factor 1): PMID 10918064

Transcription factor: Nfyb (nuclear transcription factor-Y beta)
